UTP6: innate immunity interactions
Curated in InnateDB. Organism: Homo sapiens.

- RNF2 interacts with UTP6 (physical association). anti bait coimmunoprecipitation, epithelial cell, prostate gland, PMID 24457600; affinity chromatography technology, PMID 24457600